Toluene-cis-dihydrodiol (cpd02798) in ModelSEED biochemistry

formula C7H10O2, charge 0, mass 126.0; SMILES CC1=CC=C[C@H](O)[C@@H]1O; InChIKey FTZZKLFGNQOODA-NKWVEPMBSA-N

Synonyms: (+)-cis-1S,2R-dihydroxy-3-methyl-cyclohexa-3,5-diene; (1S,2R)-3-Methylcyclohexa-3,5-diene-1,2-diol; (1S,2R)-3-methylcyclohexa-3,5-diene-1,2-diol; Toluene-cis-1,2-dihydrodiol; toluene-cis-1,2-dihydrodiol; toluene-cis-1,2-dihydroxydiol

KEGG C04592; MetaCyc TOLUENECISDHDIOL; ChEBI 15565

Formed in:
- NADH + O2 + H+ + Toluol => NAD + Toluene-cis-dihydrodiol (rxn02539, EC 1.14.12.11)
Consumed in:
- NAD + Toluene-cis-dihydrodiol => NADH + H+ + 3-Methylcatechol (rxn02860, EC 1.3.1.19)